# ZntR regulon

Organism: Marinomonas sp. MWYL1
Source: RegPrecise 3
Regulator type: Transcription factor
Regulation mode: activator
Size: 1 genes in 1 operons
Method: comparative genomics reconstruction; positions are relative to the first gene's start codon

Regulated operons:
- zntA. Site: ACCTTGGACTATTATCCAAGGT at -60 (score 5.4). Genes: zntA (Mmwyl1_1611): Lead, cadmium, zinc and mercury transporting ATPase (EC 3.6.3.3) (EC 3.6.3.5).

Biological process: Zinc resistance
Effector: Zinc ion, (Zn2+)
Regulator family: MerR
Regulator locus tag: Mmwyl1_3329
Regulog: ZntR - Oceanospirillales/Alteromonadales
